Organism: Homo sapiens
Source: DIANA-TarBase

Experimentally supported targets (25):
ZDHHC9, CACUL1, INTS7, ZCCHC14, TCP1, GOLGA8B, TP53I11, FAM135A, PLAU, PABIR1, FER, PRRC2A, KHSRP, GRWD1, SRSF5, PKD1, RBBP6, LARP4, TBC1D9, CYFIP2, MSH6, SCN3A, HUWE1, RBM4, SYNPO

microRNA: hsa-miR-5586-3p
